Organism: Vibrio campbellii (strain ATCC BAA-1116)

Member: D-alanine--D-alanine ligase, gene ddl (VIBHAR_05785), UniProt A7N512, EC 6.3.2.4
  2 D-alanine + ATP = D-alanyl-D-alanine + ADP + phosphate + H(+) [RHEA:11224]
  Cofactors: Mg(2+), Mn(2+)
  Location: Cytoplasm
  Evidence for the pathway: by sequence model
Member: Phospho-N-acetylmuramoyl-pentapeptide-transferase, gene mraY (VIBHAR_00899), UniProt A7MWL2, EC 2.7.8.13
  UDP-N-acetyl-alpha-D-muramoyl-L-alanyl-gamma-D-glutamyl-meso-2,6-diaminopimeloyl-D-alanyl-D-alanine + di-trans,octa-cis-undecaprenyl phosphate = di-trans,octa-cis-undecaprenyl diphospho-N-acetyl-alpha-D-muramoyl-L-alanyl-D-glutamyl-meso-2,6-diaminopimeloyl-D-alanyl-D-alanine + UMP [RHEA:28386]
  Cofactors: Mg(2+)
  Location: Cell inner membrane; Multi-pass membrane protein
  Function: Catalyzes the initial step of the lipid cycle reactions in the biosynthesis of the cell wall peptidoglycan: transfers peptidoglycan precursor phospho-MurNAc-pentapeptide from UDP-MurNAc-pentapeptide onto the lipid carrier undecaprenyl phosphate, yielding undecaprenyl-pyrophosphoryl-MurNAc-pentapeptide, known as lipid I.
  Evidence for the pathway: by sequence model
Member: UDP-N-acetylglucosamine 1-carboxyvinyltransferase, gene murA (VIBHAR_03652), UniProt A7MSC7, EC 2.5.1.7
  phosphoenolpyruvate + UDP-N-acetyl-alpha-D-glucosamine = UDP-N-acetyl-3-O-(1-carboxyvinyl)-alpha-D-glucosamine + phosphate [RHEA:18681]
  Location: Cytoplasm
  Function: Cell wall formation. Adds enolpyruvyl to UDP-N-acetylglucosamine.
  Evidence for the pathway: by sequence model
Member: UDP-N-acetylmuramate--L-alanine ligase, gene murC (VIBHAR_00903), UniProt A7MXR2, EC 6.3.2.8
  UDP-N-acetyl-alpha-D-muramate + L-alanine + ATP = UDP-N-acetyl-alpha-D-muramoyl-L-alanine + ADP + phosphate + H(+) [RHEA:23372]
  Location: Cytoplasm
  Evidence for the pathway: by sequence model
Member: UDP-N-acetylmuramoylalanine--D-glutamate ligase, gene murD (VIBHAR_00900), UniProt A7MXR3, EC 6.3.2.9
  UDP-N-acetyl-alpha-D-muramoyl-L-alanine + D-glutamate + ATP = UDP-N-acetyl-alpha-D-muramoyl-L-alanyl-D-glutamate + ADP + phosphate + H(+) [RHEA:16429]
  Location: Cytoplasm
  Evidence for the pathway: by sequence model
Member: UDP-N-acetylglucosamine--N-acetylmuramyl-(pentapeptide) pyrophosphoryl-undecaprenol N-acetylglucosamine transferase, gene murG (VIBHAR_00902), UniProt A7MXR6, EC 2.4.1.227
  di-trans,octa-cis-undecaprenyl diphospho-N-acetyl-alpha-D-muramoyl-L-alanyl-D-glutamyl-meso-2,6-diaminopimeloyl-D-alanyl-D-alanine + UDP-N-acetyl-alpha-D-glucosamine = di-trans,octa-cis-undecaprenyl diphospho-[N-acetyl-alpha-D-glucosaminyl-(1->4)]-N-acetyl-alpha-D-muramoyl-L-alanyl-D-glutamyl-meso-2,6-diaminopimeloyl-D-alanyl-D-alanine + UDP + H(+) [RHEA:31227]
  Location: Cell inner membrane; Peripheral membrane protein; Cytoplasmic side
  Function: Cell wall formation. Catalyzes the transfer of a GlcNAc subunit on undecaprenyl-pyrophosphoryl-MurNAc-pentapeptide (lipid intermediate I) to form undecaprenyl-pyrophosphoryl-MurNAc-(pentapeptide)GlcNAc (lipid intermediate II).
  Evidence for the pathway: by sequence model
Member: Glutamate racemase, gene murI (VIBHAR_00256), UniProt A7MXD3, EC 5.1.1.3
  L-glutamate = D-glutamate [RHEA:12813]
  Evidence for the pathway: by sequence model

Pathway: peptidoglycan biosynthesis (cell wall biogenesis) in Vibrio campbellii (strain ATCC BAA-1116).
